Thiamine Metabolism in Faecalibacterium prausnitzii
Subsystem of OptFlux repository model iFap484, a genome-scale metabolic model of Faecalibacterium prausnitzii. It holds 8 reactions and 9 genes.

- ATP_C10H16N5O13P3 + 4-Amino-5-hydroxymethyl-2-methylpyrimidine_C6H9N3O → ADP_C10H15N5O10P2 + H+ + 4-Amino-2-methyl-5-phosphomethylpyrimidine_C6H10N3O4P in the cytosol. hydroxymethylpyrimidine kinase (ATP) (EC 2.7.1.49), encoded by FAEPRAA2165_00779.
- ATP_C10H16N5O13P3 + 4-Amino-2-methyl-5-phosphomethylpyrimidine_C6H10N3O4P → ADP_C10H15N5O10P2 + 2-Methyl-4-amino-5-hydroxymethylpyrimidine diphosphate_C6H11N3O7P2 in the cytosol. phosphomethylpyrimidine kinase (EC 2.7.4.7), encoded by FAEPRAA2165_00779.
- H+ + 2-Methyl-4-amino-5-hydroxymethylpyrimidine diphosphate_C6H11N3O7P2 + 4-Methyl-5-(2-phosphoethyl)-thiazole_C6H10NO4PS → Diphosphate_H4O7P2 + Thiamin monophosphate_C12H17N4O4PS in the cytosol. thiamine-phosphate diphosphorylase (EC 2.5.1.3), encoded by FAEPRAA2165_00648.
- ATP_C10H16N5O13P3 + L-Cysteine_C3H7NO2S + L-Tyrosine_C9H11NO3 + 1-deoxy-D-xylulose 5-phosphate_C5H11O7P → H+ + H2O_H2O + CO2_CO2 + L-Alanine_C3H7NO2 + Diphosphate_H4O7P2 + AMP_C10H14N5O7P + 4-Methyl-5-(2-phosphoethyl)-thiazole_C6H10NO4PS + 4-Hydroxy-benzyl alcohol_C7H8O2 in the cytosol. thiazole phosphate synthesis, encoded by FAEPRAA2165_01693 and FAEPRAA2165_01638 and FAEPRAA2165_01692 and FAEPRAA2165_02510.
- H2O_H2O + NAD+_C21H27N7O14P2 + 5-amino-1-(5-phospho-D-ribosyl)imidazole_C8H14N3O7P → 3 H+ + 2 Formate_CH2O2 + NADH_C21H29N7O14P2 + 4-Amino-2-methyl-5-phosphomethylpyrimidine_C6H10N3O4P in the cytosol. 4-amino-2-methyl-5-phosphomethylpyrimidine synthetase, encoded by FAEPRAA2165_00647.
- ATP_C10H16N5O13P3 + 4-Methyl-5-(2-hydroxyethyl)-thiazole_C6H9NOS → ADP_C10H15N5O10P2 + H+ + 4-Methyl-5-(2-phosphoethyl)-thiazole_C6H10NO4PS in the cytosol. hydroxyethylthiazole kinase (EC 2.7.1.50), encoded by FAEPRAA2165_00649.
- ATP_C10H16N5O13P3 + Thiamin_C12H17N4OS → AMP_C10H14N5O7P + Thiamin Diphosphate_C12H18N4O7P2S in the cytosol. Thiamine pyrophosphokinase, encoded by FAEPRAA2165_01554.
- ATP_C10H16N5O13P3 + Thiamin Diphosphate_C12H18N4O7P2S → ADP_C10H15N5O10P2 + Thiamin Triphosphate_C12H19N4O10P3S in the cytosol. Thiamine pyrophosphokinase, encoded by FAEPRAA2165_01554.